Deferoxamine (part 1 of 2)
Rattus norvegicus, Comparative Toxicogenomics Database, MeSH D003676

Deferoxamine results in decreased expression of protein:
- Cdkn1a, Cdkn2a, H2ax, Tp53 (PMID 38483099)
- Aco2, Fth1, Ftl1 (PMID 16568477)
- Acta2, Pdgfrb (PMID 18032466)
- Hspa8, Lamp2 (PMID 39643152)
- Hamp (PMID 21558026)
- Slc6a2 (PMID 16650837)

Deferoxamine results in increased expression of protein:
- Cdkn1a, Vegfa (PMID 16227210)
- Hif1a, Mdm2 (PMID 19950214)
- Aco1 (PMID 25106854)
- Bax (PMID 39643152)
- Edn1 (PMID 9357851)
- Epas1 (PMID 18353899)
- Epo (PMID 9927288)
- Glb1 (PMID 38483099)
- Ireb2 (PMID 17469137)
- Tfrc (PMID 16568477)

Deferoxamine results in increased expression of mRNA:
- Cdkn1a, Epo (PMID 10559391)
- Atp7a (PMID 23174565)
- Cacna1h (PMID 12679337)
- Dusp1 (PMID 11577072)
- Ero1a (PMID 12752442)
- Lep (PMID 12032628)
- Tfrc (PMID 24089420)
- Th (PMID 9458725)
- Tpi1 (PMID 14762718)
- Vegfa (PMID 10613739)

Deferoxamine results in increased activity of protein:
- Arnt, Atf1, Creb1, Hif1a (PMID 10559391)
- Aco1 (PMID 16568477)
- Dio2 (PMID 17615150)
- Ireb2 (PMID 16135072)
- Tp53 (PMID 19950214)

Deferoxamine results in increased phosphorylation of protein:
- Atm, Chek1, H2ax, Tp53 (PMID 17563398)

Deferoxamine results in increased cleavage of protein:
- Casp9, Parp1 (PMID 39643152)
- Casp3 (PMID 17563398)

Deferoxamine results in increased secretion of protein:
- Ins1 (PMID 30382123)
- Lep (PMID 12032628)
- Vegfa (PMID 10613739)

Deferoxamine affects the expression of protein:
- Apex1 (PMID 15344903)

Deferoxamine affects the expression of mRNA:
- Gck (PMID 9761743)

Deferoxamine results in increased stability of protein:
- Hif1a (PMID 16227210)

Deferoxamine results in decreased expression of mRNA:
- Slc11a2 (PMID 24089420)

Interactions in context:
- [Deferoxamine results in decreased abundance of Iron] which results in increased activity of ACO1 protein (PMID 15893546)
- Deferoxamine inhibits the reaction [[Copper Sulfate results in increased abundance of Copper] which results in decreased phosphorylation of AKT1 protein] (PMID 34577062)
- Deferoxamine inhibits the reaction [PDGFB protein results in increased phosphorylation of AKT1 protein] (PMID 18032466)
- Deferoxamine inhibits the reaction [manganese(III) acetate dihydrate results in increased expression of AQP4 protein] (PMID 20648640)
- cupric chloride promotes the reaction [Deferoxamine results in increased expression of ATP7A mRNA] (PMID 23174565)
- Deferoxamine promotes the reaction [cupric chloride results in increased expression of ATP7A protein] (PMID 23174565)
- Deferoxamine inhibits the reaction [[Copper Sulfate results in increased abundance of Copper] which results in increased expression of BAX mRNA] (PMID 34577062)
- Deferoxamine inhibits the reaction [Copper Sulfate results in decreased expression of BCL2 mRNA] (PMID 30431687)
- Deferoxamine inhibits the reaction [[Copper Sulfate results in increased abundance of Copper] which results in decreased expression of BCL2 mRNA] (PMID 34577062)
- Deferoxamine inhibits the reaction [[Copper Sulfate results in increased abundance of Copper] which results in increased expression of BDNF protein] (PMID 34577062)
- Deferoxamine inhibits the reaction [1-Methyl-4-phenylpyridinium results in increased activity of CASP3 protein] (PMID 12523938)
- Deferoxamine inhibits the reaction [[Copper Sulfate results in increased abundance of Copper] which results in increased expression of CASP3 mRNA] (PMID 34577062)
- Deferoxamine inhibits the reaction [Copper Sulfate results in increased secretion of CASP3 protein] (PMID 30431687)
- Deferoxamine inhibits the reaction [Manganese results in increased activity of CASP3 protein] (PMID 11933051)
- PRKCD protein affects the reaction [Deferoxamine results in increased cleavage of CASP3 protein] (PMID 17563398)
- Deferoxamine inhibits the reaction [[Copper Sulfate results in increased abundance of Copper] which results in decreased activity of CAT protein] (PMID 34577062)
- Deferoxamine inhibits the reaction [Potassium Dichromate results in decreased activity of CAT protein] (PMID 22115772)
- Deferoxamine inhibits the reaction [[Lipopolysaccharides co-treated with Fructose co-treated with Copper deficiency] results in increased expression of CCL2 protein] (PMID 25813056)
- [Deferoxamine co-treated with Acetylcysteine] inhibits the reaction [Acetaminophen results in decreased activity of CKB protein] (PMID 19688255)
- [Deferoxamine co-treated with Acetylcysteine] inhibits the reaction [Carbon Tetrachloride results in decreased activity of CKB protein] (PMID 19688255)
- Deferoxamine inhibits the reaction [Asbestos, Amosite results in increased expression of COL1A1 mRNA] (PMID 11306436)
- Deferoxamine inhibits the reaction [Copper Sulfate results in increased secretion of CRP protein] (PMID 30431687)
- Deferoxamine promotes the reaction [Asbestos, Amphibole results in increased expression of CXCL2] (PMID 21605006)
- Deferoxamine inhibits the reaction [CYP2E1 protein results in increased reduction of Tirapazamine] (PMID 7710944)
- Deferoxamine inhibits the reaction [Reactive Oxygen Species results in decreased expression of EPO protein] (PMID 9927288)
- Deferoxamine inhibits the reaction [[lead acetate results in increased abundance of Lead] which results in increased expression of FTH1 mRNA] (PMID 39276841)
- Deferoxamine inhibits the reaction [[lead acetate results in increased abundance of Lead] which results in increased expression of FTH1 protein] (PMID 39276841)
- [Deferoxamine results in decreased abundance of Iron] which results in decreased expression of FTH1 mRNA (PMID 15893546)
- [Deferoxamine results in decreased abundance of Iron] which results in decreased expression of FTL mRNA (PMID 15893546)
- Deferoxamine inhibits the reaction [Cadmium results in decreased expression of GPX4 protein] (PMID 39025289)
- Deferoxamine inhibits the reaction [[lead acetate results in increased abundance of Lead] which results in decreased expression of GPX4 mRNA] (PMID 39276841)
- Deferoxamine inhibits the reaction [[lead acetate results in increased abundance of Lead] which results in decreased expression of GPX4 protein] (PMID 39276841)
- Deferoxamine inhibits the reaction [[Copper Sulfate results in increased abundance of Copper] which results in decreased phosphorylation of GSK3B protein] (PMID 34577062)
- Deferoxamine inhibits the reaction [Potassium Dichromate results in decreased activity of GSR protein] (PMID 22115772)
- PRKCD protein affects the reaction [Deferoxamine results in increased phosphorylation of H2AX protein] (PMID 17563398)
- Deferoxamine inhibits the reaction [Cadmium results in increased expression of HAVCR1 protein] (PMID 39025289)
- Deferoxamine inhibits the reaction [Copper Sulfate results in increased expression of HAVCR1 protein] (PMID 30431687)
- 2-(4-morpholinyl)-8-phenyl-4H-1-benzopyran-4-one inhibits the reaction [[Deferoxamine results in increased activity of TP53 protein] which results in increased ubiquitination of and results in increased degradation of and results in decreased expression of HIF1A protein] (PMID 19950214)
- [Deferoxamine results in increased activity of HIF1A protein] which results in decreased susceptibility to Carmustine (PMID 14980978)
- [Deferoxamine results in increased activity of TP53 protein] which results in increased ubiquitination of and results in increased degradation of and results in decreased expression of HIF1A protein (PMID 19950214)
- Deferoxamine inhibits the reaction [HMOX1 protein results in increased abundance of Superoxides] (PMID 18073186)
- Deferoxamine inhibits the reaction [[lead acetate results in increased abundance of Lead] which results in increased expression of HMOX1 mRNA] (PMID 39276841)
- Deferoxamine inhibits the reaction [[lead acetate results in increased abundance of Lead] which results in increased expression of HMOX1 protein] (PMID 39276841)
- Deferoxamine inhibits the reaction [Nitroprusside results in increased expression of HMOX1 protein] (PMID 16439612)
- Deferoxamine inhibits the reaction [Copper Sulfate results in decreased secretion of IL10 protein] (PMID 30431687)
- Deferoxamine inhibits the reaction [Mercuric Chloride results in increased expression of IL4 mRNA] (PMID 11222498)
- Deferoxamine inhibits the reaction [Asbestos, Amphibole results in increased expression of IL6 mRNA] (PMID 22168577)
- Deferoxamine inhibits the reaction [[Copper Sulfate results in increased abundance of Copper] which results in increased expression of IL6 protein] (PMID 34577062)
- Deferoxamine inhibits the reaction [[Oxygen deficiency co-treated with Glucose deficiency] results in increased activity of IREB2 protein] (PMID 16135072)
- Deferoxamine results in increased expression of and results in increased activity of IREB2 protein (PMID 16568477)
- Deferoxamine inhibits the reaction [Cadmium results in increased expression of LCN2 protein] (PMID 39025289)
- Deferoxamine inhibits the reaction [PDGFB protein results in increased phosphorylation of MAPK1 protein] (PMID 18032466)
- Deferoxamine promotes the reaction [Manganese results in increased phosphorylation of MAPK1 protein] (PMID 11933051)
- Deferoxamine inhibits the reaction [PDGFB protein results in increased phosphorylation of MAPK3 protein] (PMID 18032466)
- Deferoxamine promotes the reaction [Manganese results in increased phosphorylation of MAPK3 protein] (PMID 11933051)
- Deferoxamine inhibits the reaction [[lead acetate results in increased abundance of Lead] which results in increased expression of NCOA4 mRNA] (PMID 39276841)
- Deferoxamine inhibits the reaction [[lead acetate results in increased abundance of Lead] which results in increased expression of NCOA4 protein] (PMID 39276841)
- Deferoxamine inhibits the reaction [[lead acetate results in increased abundance of Lead] which results in increased expression of NFE2L2 mRNA] (PMID 39276841)
- Deferoxamine inhibits the reaction [[lead acetate results in increased abundance of Lead] which results in increased expression of NFE2L2 protein] (PMID 39276841)
- Deferoxamine inhibits the reaction [Copper Sulfate results in increased expression of NFKBIA mRNA] (PMID 30431687)
- Nitrites inhibits the reaction [[TNF protein results in increased activity of NOS2 protein] which results in increased chemical synthesis of Deferoxamine] (PMID 7532384)
- Deferoxamine inhibits the reaction [Asbestos, Amosite results in increased expression of PDGFA mRNA] (PMID 11306436)
- Deferoxamine results in increased cleavage of and affects the localization of PRKCD protein (PMID 17563398)
- Deferoxamine inhibits the reaction [Cadmium results in increased expression of PTGS2 protein] (PMID 39025289)
- Deferoxamine inhibits the reaction [[Copper Sulfate results in increased abundance of Copper] which results in increased expression of RELA protein] (PMID 34577062)
- Deferoxamine inhibits the reaction [SAG results in increased abundance of Free Radicals] (PMID 8407215)
- [Deferoxamine co-treated with Manganese] results in increased expression of SLC11A2 (PMID 11933051)
- Deferoxamine promotes the reaction [Doxorubicin results in increased expression of SLC11A2 mRNA] (PMID 24089420)
- Deferoxamine promotes the reaction [Doxorubicin results in increased expression of SLC11A2 protein] (PMID 24089420)
- [Deferoxamine promotes the reaction [Doxorubicin results in increased expression of SLC11A2 protein]] which results in increased uptake of Copper (PMID 24089420)
- Deferoxamine inhibits the reaction [[lead acetate results in increased abundance of Lead] which results in decreased expression of SLC7A11 protein] (PMID 39276841)
- Deferoxamine inhibits the reaction [[lead acetate results in increased abundance of Lead] which results in increased expression of SLC7A11 mRNA] (PMID 39276841)
- Deferoxamine inhibits the reaction [Copper Sulfate results in increased expression of STAT3 protein] (PMID 30431687)
- Deferoxamine inhibits the reaction [Doxorubicin results in decreased expression of TFRC mRNA] (PMID 24089420)
- Deferoxamine inhibits the reaction [[lead acetate results in increased abundance of Lead] which results in increased expression of TFRC mRNA] (PMID 39276841)
- Deferoxamine inhibits the reaction [[lead acetate results in increased abundance of Lead] which results in increased expression of TFRC protein] (PMID 39276841)
- Deferoxamine inhibits the reaction [Asbestos, Amosite results in increased expression of TGFB1 mRNA] (PMID 11306436)
- Deferoxamine inhibits the reaction [Asbestos, Crocidolite results in increased secretion of TNF protein] (PMID 7539275)
- Deferoxamine inhibits the reaction [[Copper Sulfate results in increased abundance of Copper] which results in increased expression of TNF protein] (PMID 34577062)
- Deferoxamine inhibits the reaction [[Copper Sulfate results in increased abundance of Copper] which results in increased expression of TP53 mRNA] (PMID 34577062)
- Deferoxamine inhibits the reaction [Copper Sulfate results in increased expression of VCAM1 protein] (PMID 30431687)

Effects on cell and tissue processes:
- Deferoxamine inhibits the reaction [Glutathione deficiency results in increased apoptotic process], in Embryonic Structures, Cerebral Cortex, Neurons, Cells, Cultured (PMID 10559391)
- Deferoxamine inhibits the reaction [Iron Compounds results in increased apoptotic process], in Hepatocytes, Cells, Cultured (PMID 14680689)
- Deferoxamine results in decreased apoptotic process, in Hepatocytes, Cells, Cultured (PMID 20172024)
- Deferoxamine results in decreased apoptotic process, in Aorta, Myocytes, Smooth Muscle, Cells, Cultured (PMID 11121805)
- Deferoxamine results in decreased apoptotic process, in Kidney, Kidney Tubules (PMID 14629283)
- Deferoxamine results in increased apoptotic process, in PC12 Cells (PMID 39643152)
- [1,5-dihydroxyisoquinoline co-treated with Deferoxamine] inhibits the reaction [Hydrogen Peroxide results in increased cell death], in Neurons, Cell Line, Tumor (PMID 21063783)
- Deferoxamine inhibits the reaction [diethyl maleate results in increased cell death], in Hepatocytes, Cells, Cultured (PMID 10967318)
- Deferoxamine inhibits the reaction [Ethyl Methanesulfonate results in increased cell death], in Hepatocytes, Cells, Cultured (PMID 10967318)
- Deferoxamine inhibits the reaction [Hydrogen Peroxide results in increased cell death], in Neurons, Cell Line, Tumor (PMID 21063783)
- Deferoxamine inhibits the reaction [Methyl Methanesulfonate results in increased cell death], in Hepatocytes, Cells, Cultured (PMID 8250968)
- Deferoxamine inhibits the reaction [[Paraquat co-treated with Carmustine] results in increased cell death], in Hepatocytes, Cells, Cultured (PMID 3487318)
- Deferoxamine inhibits the reaction [Superoxides results in increased cell death], in PC12 Cells (PMID 8207432)
- Deferoxamine inhibits the reaction [tert-Butylhydroperoxide results in increased cell death], in Kidney Tubules, Proximal (PMID 1987662, 8661354)
- Deferoxamine results in decreased cell death, in Brain (PMID 20736956)
- [Deferoxamine results in decreased degradation of alpha-Tocopherol] inhibits the reaction [tert-Butylhydroperoxide results in increased cell death], in Hepatocytes, Cells, Cultured (PMID 1614414)
